Seryl-EntF (cpd37000) in ModelSEED biochemistry

formula C17H32N4O10PR2S, charge 1; SMILES *[NH2+][C@@H](COP(=O)([O-])OCC(C)(C)[C@@H](O)C(=O)NCCC(=O)NCCSC(=O)[C@@H]([NH3+])CO)C(*)=O

Synonyms: O-[S-(L-seryl)pantetheine-4'-phosphoryl]-L-serine residue; a seryl-[EntF L-seryl-carrier protein]

MetaCyc Seryl-EntF; ChEBI 144955

Formed in:
- (L-Seryl)adenylate + ACP <=> AMP + H+ + Seryl-EntF (rxn45087)
- ATP + L-Serine + ACP <=> PPi + AMP + Seryl-EntF (rxn45355, EC 6.2.1.ae)
Consumed in:
- 2,3-dihydroxybenzoate-VibB + Seryl-EntF <=> H+ + ACP (rxn42265)